CXCL1 (C-X-C motif chemokine ligand 1)
Homo sapiens, OmniPath curated transcription factor targets

Targets, with the resources that list them (1):
- CEBPB (CCAAT enhancer binding protein beta): KEGG
